Mitochondrial or intrinsic pathway
Emerging Electrochemical
Approaches for the Early
Detection of Programmed Cell Death. Hany Abd El-Raheem, et al. ACS Omega. 2025 Jul 31;10(31). PMC12355238, F2

Mitochondrial or intrinsic pathway. Activation in this pathway can occur through the initiator proteins upon induction of p53 by DNA damage, or through activation of Bax and Bak upon the conversion of Bid to tBid by caspase -8, -10. Activation at the mitochondrial membrane causes the release of several mitochondrial factors, such as cytochrome c which combines with Apaf-1 and procaspase-9 forming an apoptosome. Procaspase-9 is then converted into its active form, caspase-9, and then can activate caspase-3 or -7 allowing apoptosis to proceed. In addition, EndoG and AIF that stimulate apoptosis independent of caspases are also released. IAP = inhibitor of apoptosis; Apaf-1 = apoptosis activating factor-1; Bcl-2 and Bcl-xL = block the activation of Bax and Bak; Bcl-2 = B-cell lymphoma-2; Smac = second mitochondrial-derived activator of caspases; DIABLO = director inhibitor of apoptosis-binding protein with LOwpI; tBid = truncated Bid; EndoG = endonuclease G; AIF = apoptosis-inducing factor; Bax 1/4 Bcl-2-associated protein x; Bak = Bcl-2-associated protein k. Reprint with permission from the ref Copyright 2010 The Royal Society of Chemistry

Possible Homo sapiens genes, matched automatically to the figure's text: BAX, ENDOG, BID, LAP
